Reaction: D-threo-3-Hydroxyaspartate <-> NH3 + Oxaloacetate (SABIO-RK)
KEGG Reaction: R09683
MetaNetX Reaction: MNXR113096
Rhea Reaction: 27942 27943 27944 27945
MetaCyc Reaction: RXN-11767

Delftia sp.: threo-3-hydroxy-D-aspartate ammonia-lyase (EC 4.3.1.27), dthadh (B2DFG5). Source: Purification, characterization and amino acid sequence of a novel enzyme, D-threo-3-hydroxyaspartate dehydratase, from Delftia sp. HT23 (PMID 20843822).
  - D-threo-3-Hydroxyaspartate => Oxaloacetate + NH3; rate law Michaelis-Menten; pH 8; kcat/Km(D-threo-3-Hydroxyaspartate) 2.596e+04 M^-1 s^-1, concentration(D-threo-3-Hydroxyaspartate) 0 to 0.005 M, Km(D-threo-3-Hydroxyaspartate) 0.00042 M, kcat 10.93 s^-1